PNOC: pathway-derived functional interactions
Reactome functional interaction network. Organism: Homo sapiens.

- PNOC is functionally linked, without direction, to [same complex, shared input] GNAI1, GNAI2, GNAI3, GNAT3, GNB1, GNG2, OPRL1.
- PNOC is inhibited by (-) [inhibition] GPSM1, GPSM3.